Reaction: diphosphate + L-threonyl-5'-AMP = L-threonine + ATP
Mass and charge balanced.

The same reaction in each source database:
- KEGG: ATP + L-Threonine <=> Diphosphate + (L-Threonyl)adenylate
- MetaCyc: L-threonine + ATP + H+ => (L-threonyl)adenylate + diphosphate
- Rhea: L-threonine + ATP = L-threonyl-5'-AMP + diphosphate
- ModelSEED: ATP + L-Threonine = PPi + L-threonyl-AMP

Names: RXN-9377.c; L-threonine--[L-threonyl-carrier protein] ligase
EC numbers: 6.2.1.70 (L-threonine--[L-threonyl-carrier protein] ligase)
Source identifiers: KEGG R12772, MetaCyc RXN-9377, Rhea 33403, ModelSEED rxn25529
MetaNetX MNXR122787
